MNXR134652: R06453

Reaction: 8,8a-Deoxyoleandolide (MNXM1103620) + 6 CO2 (MNXM13) + 7 CoA (MNXM727276) = acetyl-CoA (MNXM1104266) + 6 methylmalonyl-CoA (MNXM1107905)
Not balanced or not checked.
Compounds:
- 8,8a-Deoxyoleandolide (MNXM1103620; chebi:29504), C20H36O6, charge 0, SMILES C[C@@H]1[C@@H](O)[C@@H](C)C[C@@H](C)C(=O)[C@H](C)[C@@H](O)[C@@H](C)[C@@H](C)OC(=O)[C@H](C)[C@H]1O
- CO2 (MNXM13; chebi:16526), CO2, charge 0, SMILES O=C=O
- CoA (MNXM727276; chebi:57287), C21H32N7O16P3S, charge -4, SMILES CC(C)(COP(=O)([O-])OP(=O)([O-])OC[C@H]1O[C@@H](N2C=NC3=C2N=CN=C3N)[C@H](O)[C@@H]1OP(=O)([O-])[O-])[C@@H](O)C(=O)NCCC(=O)NCCS
- acetyl-CoA (MNXM1104266; chebi:57288), C23H34N7O17P3S, charge -4, SMILES CC(=O)SCCNC(=O)CCNC(=O)[C@H](O)C(C)(C)COP(=O)([O-])OP(=O)([O-])OC[C@H]1O[C@@H](N2C=NC3=C2N=CN=C3N)[C@H](O)[C@@H]1OP(=O)([O-])[O-]
- methylmalonyl-CoA (MNXM1107905; chebi:59916), C25H35N7O19P3S, charge -5, SMILES CC(C(=O)[O-])C(=O)SCCNC(=O)CCNC(=O)[C@H](O)C(C)(C)COP(=O)([O-])OP(=O)([O-])OC[C@H]1O[C@@H](N2C=NC3=C2N=CN=C3N)[C@H](O)[C@@H]1OP(=O)([O-])[O-]

The same reaction in each source database:
- ModelSEED rxn04314 (R06453): Acetyl-CoA + 6 Methylmalonyl-CoA = 7 CoA + 6 CO2 + 8,8a-Deoxyoleandolide
